L-leucine biosynthesis

Organism: Escherichia coli K-12 MG1655
Source: EcoCyc 27.1

Reactions in order:
1. 3-methyl-2-oxobutanoate + acetyl-CoA + H2O => H+ + (2S)-2-isopropylmalate + coenzyme A (EC 2.3.3.13; 2-ISOPROPYLMALATESYN-RXN)
   enzyme: 2-isopropylmalate synthase, encoded by leuA (b0074); inhibited by L-leucine; Km (S)-3-methyl-2-oxopentanoate 55 µM, 3-methyl-2-oxobutanoate 182 µM; kcat (S)-3-methyl-2-oxopentanoate 0.018 /s, 3-methyl-2-oxobutanoate 6 /s; evidence: experimental, PMID 14017963, 4570778, 4829932, 19064911. Note: Enzyme assays in [PMID 4829932] were conducted with extracts from E. coli B.  The enzyme assayed in [PMID 19064911] contains the G462D mutation that causes a lack of feedback inhibition by L-leucine. An additional S139G mutation leads to an increase in activity with the alternative substrate (S)-2-keto-3-methylvalerate.
2. (2S)-2-isopropylmalate <=> 2-isopropylmaleate + H2O (EC 4.2.1.33; 3-ISOPROPYLMALISOM-RXN)
   part of the overall reaction (2R,3S)-3-isopropylmalate <=> (2S)-2-isopropylmalate
   enzyme: (2S)-2-isopropylmalate hydro-lyase (2-isopropylmaleate-forming), encoded by leuD (b0071) + leuC (b0072); cofactors: [4Fe-4S] iron-sulfur cluster; inhibited by Cu+; evidence: experimental, PMID 4587614, 17102132, 19416816, 21143317. Note: Experiments in [PMID 4587614] were performed with E. coli B/r strains.
3. 2-isopropylmaleate + H2O <=> (2R,3S)-3-isopropylmalate (EC 4.2.1.33; RXN-8991)
   part of the overall reaction (2R,3S)-3-isopropylmalate <=> (2S)-2-isopropylmalate
   enzyme: (2S)-2-isopropylmalate hydro-lyase (2-isopropylmaleate-forming), encoded by leuD (b0071) + leuC (b0072); cofactors: [4Fe-4S] iron-sulfur cluster; inhibited by Cu+; evidence: experimental, PMID 4587614, 17102132, 19416816, 21143317. Note: Experiments in [PMID 4587614] were performed with E. coli B/r strains.
4. (2R,3S)-3-isopropylmalate + NAD+ => (2S)-2-isopropyl-3-oxosuccinate + NADH + H+ (EC 1.1.1.85; 3-ISOPROPYLMALDEHYDROG-RXN)
   part of the overall reaction (2R,3S)-3-isopropylmalate + NAD+ => 4-methyl-2-oxopentanoate + CO2 + NADH
   enzyme: 3-isopropylmalate dehydrogenase, encoded by leuB (b0073); cofactors: Mg2+, Mn2+; Km (R)-malate 301 µM, (2R,3S)-3-isopropylmalate 11 µM, NAD+ 321 µM, (2R,3S)-3-isopropylmalate 105 µM; kcat (R)-malate 0.41 /s, (2R,3S)-3-isopropylmalate 12 /s; evidence: experimental, PMID 9003442, 32412093. Note: The kMs listed below were determined at 40° C, as was the kcat value of 69/s [PMID 9003442].
   enzyme: 3-isopropylmalate dehydrogenase (decarboxylating), encoded by dmlA (b1800); Km NAD+ 70 µM, (2R,3S)-3-isopropylmalate 24 µM; kcat (2R,3S)-3-isopropylmalate 0.102 /s; evidence: experimental, PMID 25160617
5. H+ + (2S)-2-isopropyl-3-oxosuccinate => 4-methyl-2-oxopentanoate + CO2 (RXN-7800; spontaneous)
   part of the overall reaction (2R,3S)-3-isopropylmalate + NAD+ => 4-methyl-2-oxopentanoate + CO2 + NADH
   enzyme: 3-isopropylmalate dehydrogenase, encoded by leuB (b0073); cofactors: Mg2+, Mn2+; Km (R)-malate 301 µM, (2R,3S)-3-isopropylmalate 11 µM, NAD+ 321 µM, (2R,3S)-3-isopropylmalate 105 µM; kcat (R)-malate 0.41 /s, (2R,3S)-3-isopropylmalate 12 /s; evidence: experimental, PMID 9003442, 32412093. Note: The kMs listed below were determined at 40° C, as was the kcat value of 69/s [PMID 9003442].
   enzyme: 3-isopropylmalate dehydrogenase (decarboxylating), encoded by dmlA (b1800); Km NAD+ 70 µM, (2R,3S)-3-isopropylmalate 24 µM; kcat (2R,3S)-3-isopropylmalate 0.102 /s; evidence: experimental, PMID 25160617
6. 4-methyl-2-oxopentanoate + L-glutamate <=> L-leucine + 2-oxoglutarate (EC 2.6.1.6, 2.6.1.42; BRANCHED-CHAINAMINOTRANSFERLEU-RXN)
   enzyme: leucine aminotransferase, encoded by tyrB (b4054); cofactors: pyridoxal 5'-phosphate; inhibited by L-tyrosine, L-leucine, 3-methyl-2-oxobutanoate; evidence: experimental, PMID 361681
   enzyme: leucine transaminase, encoded by ilvE (b3770); cofactors: pyridoxal 5'-phosphate; Km 4-methyl-2-oxopentanoate 560 µM, 2-oxoglutarate 1280 µM, L-leucine 580 µM; evidence: experimental, PMID 378964

Genes (7): leuA, leuD, leuC, leuB, dmlA, tyrB, ilvE

Identifier: LEUSYN-PWY
Pathway class: Leucine Biosynthesis
Part of: superpathway of branched chain amino acid biosynthesis
Linked pathways: 3-methyl-2-oxobutanoate -> L-valine biosynthesis
Evidence: experimental
References: PMID 1646790

Summary:
Leucine biosynthesis involves a five-step conversion process starting with the valine precursor 2-keto-isovalerate. The final step in this pathway is catalyzed by two transaminases of broad specificity, IlvE and TyrB.

Both the first enzyme in the pathway, 2-isopropylmalate synthase, and the terminal transaminase TyrB are suppressed by leucine. TyrB is subject to inhibition by the pathway's starting compound, 2-keto-isovalerate, and by one of its off-pathway products, tyrosine. One consequence of this inhibition by 2-keto-isovalerate is that in the absence of IlvE activity, mutations in earlier steps in the pathway cannot be compensated for by any alternate method of introducing 2-ketoisocaproate for conversion to leucine.

Almost all of the genes coding for enzymes in this pathway are controlled by attenuation. Attenuation in operon TU00179 is effected by a leader region containing four leucines and a transcriptional terminator [PMID 6171647, 6195343]. ilvE is a component of operon TU524, that has an attenuation region containing codons for isoleucine, leucine, and valine, as well as a termination site [PMID 6154938, 2007556].
